CUS2 (SGD:S000005230)
GO-CAM causal activity model. Organism: Saccharomyces cerevisiae S288C.

Annotated activities:
- CUS2 has U2 snRNA binding [mutant phenotype: PMID 26631165]
- CUS2 acts in U2-type prespliceosome assembly [genetic interaction: PMID 9710584]
- CUS2 acts in RNA folding (input LSR1) [direct assay: PMID 26631165]
Other statements:
- CUS2 (part of U2 snRNP) [physical interaction: PMID 26631165]